# Pexastimogene devacirepvec (USAN/INN)
KEGG drug D10485

Properties:
* Type: Gene therapy product

Efficacy:
* Antineoplastic

Comment:
* Oncolytic virus

Cross-references:
* CAS: 1058624-46-6
* PubChem: 172232578
* » Japanese version   » Back
